MNXR188477: Mycolic Acid Cyclopropanation

Reaction: S-adenosyl-L-homocysteine + Cyclopropanated alpha meroacid ACP (2 cyclopropane rings) = S-adenosyl-L-methionine + Cyclopropanated alpha meroacid ACP (1 cyclopropane ring)
Not balanced or not checked.
Compounds:
- S-adenosyl-L-homocysteine (MNXM1102167; chebi:57856), C14H20N6O5S, charge 0, SMILES NC1=NC=NC2=C1N=CN2[C@@H]1O[C@H](CSCC[C@H]([NH3+])C(=O)[O-])[C@@H](O)[C@H]1O
- Cyclopropanated alpha meroacid ACP (2 cyclopropane rings) (MNXM92224; biggM:meroacidcyc2ACP)
- S-adenosyl-L-methionine (MNXM1363767; chebi:59789), C15H23N6O5S, charge 1, SMILES C[S+](CC[C@H]([NH3+])C(=O)[O-])C[C@H]1O[C@@H](N2C=NC3=C2N=CN=C3N)[C@H](O)[C@@H]1O
- Cyclopropanated alpha meroacid ACP (1 cyclopropane ring) (MNXM92223; biggM:meroacidcyc1ACP)

The same reaction in each source database:
- BiGG MYC2CYC1: S-Adenosyl-L-homocysteine + H+ + Cyclopropanated alpha meroacid ACP (2 cyclopropane rings) = S-Adenosyl-L-methionine + Cyclopropanated alpha meroacid ACP (1 cyclopropane ring)
- ModelSEED rxn10641 (Mycolic Acid Cyclopropanation; MYC2CYC1): S-Adenosyl-L-methionine + cyclopropanated alpha meroacid ACP (1 cyclopropane ring) = S-Adenosyl-homocysteine + H+ + cyclopropanated alpha meroacid ACP (2 cyclopropane rings)
